EC 4.1.3.39, 4-hydroxy-2-oxovalerate aldolase (SABIO-RK enzyme)
Other names: 4-hydroxy-2-oxopentanoate pyruvate-lyase (acetaldehyde-forming); 4-hydroxy-2-ketovalerate aldolase; HOA; DmpG; 4-hydroxy-2-oxovalerate pyruvate-lyase; 4-hydroxy-2-oxopentanoate pyruvate-lyase
Class: Lyases > Carbon-carbon lyases > Oxo-acid-lyases

Reactions measured:
- Pyruvate + Acetaldehyde <-> 4-Hydroxy-2-oxopentanoate
- Pyruvate + Propanal <-> 4-Hydroxy-2-oxohexanoate
- 4-Hydroxy-2-oxoheptanoate <-> Pyruvate + Butanal
- Oxaloacetate <-> Pyruvate + CO2
- 2-Dehydro-3-deoxy-D-xylonate <-> Pyruvate + Glycolaldehyde
- Pyruvate + 2-Methylpropanal <-> 4-Hydroxy-2-oxo-5-methylhexanoate
- Pyruvate + Pentanal <-> 4-Hydroxy-2-oxooctanoate